SynGO synapse annotation of Ntng1
Organism: Mus musculus
Type: Gene Ontology causal activity model
Rationale: Immunoparticles for Netrin-G1 were mostly detected in the presynaptic active zone membrane of dendritic spines in SLM. 2/1/2018 Pim - Literal: "Excitatory asymmetric synapses immunolabeled with netrin-G1 and netrin-G2 antibodies were detected in the SLM and SR, respectively (Fig. 1D)"...."Netrin-G1 and netrin-G2 immunoparticles had peak radial distances within the first external bin from the presynaptic membrane (i.e., within the synaptic cleft)" ... "These findings indicate that netrin-Gs are presynaptic proteins and NGLs are postsynaptic proteins." Note: 'SLM' means 'stratum lacunosum moleculare' - Based on the known lipid anchor of the protein, the "anchored component of ... membrane" term was chosen.. Experimental description: Materials and Methods Electron microscopy For post-embedding iEM, adult mice were deeply anesthetized.
Gene products: Ntng1

Annotated activities:
1. activity of Ntng1 [electron microscopy, immunodetection assay: PMID 25411505]
   occurs in: presynaptic active zone membrane (part of Schaffer collateral - CA1 synapse) [PMID 25411505]